Methanogenesis from CO(2) in Methanococcus aeolicus (strain ATCC BAA-1280 / DSM 17508 / OCM 812 / Nankai-3)

Class: One-carbon metabolism

Sub-pathway: 5,10-methenyl-5,6,7,8-tetrahydromethanopterin from CO(2)
Step 3 of 3: Methenyltetrahydromethanopterin cyclohydrolase, gene mch (Maeo_0441), UniProt A6UU55, EC 3.5.4.27
  5,10-methenyl-5,6,7,8-tetrahydromethanopterin + H2O = N(5)-formyl-5,6,7,8-tetrahydromethanopterin + H(+) [RHEA:19053]
  Location: Cytoplasm
  Evidence for the pathway: by sequence model

Sub-pathway: 5,10-methylene-5,6,7,8-tetrahydromethanopterin from 5,10-methenyl-5,6,7,8-tetrahydromethanopterin (coenzyme F420 route)
Step 1 of 1: F420-dependent methylenetetrahydromethanopterin dehydrogenase, gene mtd (Maeo_1367), UniProt A6UWS1, EC 1.5.98.1
  5,10-methylenetetrahydromethanopterin + oxidized coenzyme F420-(gamma-L-Glu)(n) + 2 H(+) = 5,10-methenyl-5,6,7,8-tetrahydromethanopterin + reduced coenzyme F420-(gamma-L-Glu)(n) [RHEA:16721]
  Evidence for the pathway: by sequence model

Sub-pathway: methyl-coenzyme M from 5,10-methylene-5,6,7,8-tetrahydromethanopterin
Step 2 of 2: Tetrahydromethanopterin S-methyltransferase subunit A, gene mtrA (Maeo_1273), UniProt A6UWH7, EC 7.2.1.4
  5-methyl-5,6,7,8-tetrahydromethanopterin + coenzyme M + 2 Na(+)(in) = 5,6,7,8-tetrahydromethanopterin + methyl-coenzyme M + 2 Na(+)(out) [RHEA:53492]
  Cofactors: 5-hydroxybenzimidazolylcob(I)amide
  Location: Cell membrane; Single-pass membrane protein
  Function: Part of a complex that catalyzes the formation of methyl-coenzyme M and tetrahydromethanopterin from coenzyme M and methyl-tetrahydromethanopterin. This is an energy-conserving, sodium-ion translocating step.
  Evidence for the pathway: by sequence model
Step 2 of 2: Tetrahydromethanopterin S-methyltransferase subunit B, gene mtrB (Maeo_1272), UniProt A6UWH6, EC 7.2.1.4
  5-methyl-5,6,7,8-tetrahydromethanopterin + coenzyme M + 2 Na(+)(in) = 5,6,7,8-tetrahydromethanopterin + methyl-coenzyme M + 2 Na(+)(out) [RHEA:53492]
  Location: Cell membrane; Single-pass membrane protein
  Function: Part of a complex that catalyzes the formation of methyl-coenzyme M and tetrahydromethanopterin from coenzyme M and methyl-tetrahydromethanopterin. This is an energy-conserving, sodium-ion translocating step.
  Evidence for the pathway: by sequence model
Step 2 of 2: Tetrahydromethanopterin S-methyltransferase subunit E, gene mtrE (Maeo_1269), UniProt A6UWH3, EC 7.2.1.4
  5-methyl-5,6,7,8-tetrahydromethanopterin + coenzyme M + 2 Na(+)(in) = 5,6,7,8-tetrahydromethanopterin + methyl-coenzyme M + 2 Na(+)(out) [RHEA:53492]
  Location: Cell membrane; Multi-pass membrane protein
  Function: Part of a complex that catalyzes the formation of methyl-coenzyme M and tetrahydromethanopterin from coenzyme M and methyl-tetrahydromethanopterin. This is an energy-conserving, sodium-ion translocating step.
  Evidence for the pathway: by sequence model
Step 2 of 2: Tetrahydromethanopterin S-methyltransferase subunit H, gene mtrH (Maeo_1276), UniProt A6UWI0, EC 7.2.1.4
  5-methyl-5,6,7,8-tetrahydromethanopterin + coenzyme M + 2 Na(+)(in) = 5,6,7,8-tetrahydromethanopterin + methyl-coenzyme M + 2 Na(+)(out) [RHEA:53492]
  Evidence for the pathway: by sequence model
